Pathway: (S)-allantoin degradation
Organism: Danio rerio (Zebrafish) (Brachydanio rerio)

Class: Nitrogen metabolism

Sub-pathway: (S)-ureidoglycolate from allantoate (aminidohydrolase route)
Step 1 of 1: Allantoicase, gene allc, UniProt Q6DGA6, EC 3.5.3.4
  allantoate + H2O = (S)-ureidoglycolate + urea [RHEA:11016]
